Phospholipid metabolism in Rhodopseudomonas palustris (strain BisA53)

Class: Lipid metabolism

Member: Phosphate acyltransferase, gene plsX (RPE_2825), UniProt Q07MS2, EC 2.3.1.274
  a fatty acyl-[ACP] + phosphate = an acyl phosphate + holo-[ACP] [RHEA:42292]
  Location: Cytoplasm
  Function: Catalyzes the reversible formation of acyl-phosphate (acyl-PO(4)) from acyl-[acyl-carrier-protein] (acyl-ACP). This enzyme utilizes acyl-ACP as fatty acyl donor, but not acyl-CoA.
  Evidence for the pathway: by sequence model
